Pathway: IMP biosynthesis via salvage pathway
Organism: Methanocella paludicola (strain DSM 17711 / JCM 13418 / NBRC 101707 / SANAE)

Class: Purine metabolism

Sub-pathway: IMP from hypoxanthine
Step 1 of 1: Hypoxanthine/guanine phosphoribosyltransferase, gene hpt (MCP_0400), UniProt D1YVK0, EC 2.4.2.8
  IMP + diphosphate = hypoxanthine + 5-phospho-alpha-D-ribose 1-diphosphate [RHEA:17973]
  GMP + diphosphate = guanine + 5-phospho-alpha-D-ribose 1-diphosphate [RHEA:25424]
  Location: Cytoplasm
  Evidence for the pathway: by sequence model
